Ligand: 5-benzyloxytryptamine
Type: synthetic organic

Targets:
5-HT6 receptor [Htr6] (agonist, full agonist; pKi 6.5-7.2; rat; PMID 7680751, 9225298, 9798944)
TRPM8 [TRPM8] (channel blocker, non-selective; human)